Schematic diagram showing putative targets and small molecules specific to the Hippo pathway
The HIPPO pathway in gynecological malignancies. Dongying Wang, et al. Am J Cancer Res. 2020;10(2):610-629. PMC7061741, F7

A schematic diagram showing putative targets and small molecules specific to the Hippo pathway. Cells are shown with a blue outline, upstream regulatory proteins are shown in green, and core kinases are shown in yellow, with sharp arrows and blunt arrows indicating activation and inhibition interactions, respectively. Continuous lines indicate direct communication, while dashed lines indicate indirect communication.

Automatic matches of the figure's words to Homo sapiens gene names (unchecked): AMOT, LATS1, LATS2
